Alanine and Aspartate Metabolism in Pseudomonas aeruginosa PAO1
Subsystem of Published model iMO1056, a genome-scale metabolic model of Pseudomonas aeruginosa PAO1. It holds 7 reactions and 11 genes.
The model file names no subsystems; reactions are grouped by the subsystem or pathway that their identifiers have in BiGG, VMH, KEGG or MetaCyc, so a group may be only a fragment of its pathway.

reaction | equation | compartment | EC | gene rule | PMID
ALAR: alanine racemase | L-Alanine <-> D-Alanine | cytosol | 5.1.1.1 | alr | -
ALAALA: D-alanine-D-alanine ligase (reversible) | 2 D-Alanine + ATP <-> ADP + D-Alanyl-D-alanine + H+ + Phosphate | cytosol | - | ddlA and ddlB | -
DAAD: D-Amino acid dehydrogenase | D-Alanine + FAD + H2O -> FADH2 + Ammonium + Pyruvate | cytosol | 1.4.99.1 | dadA | -
ALATA_L: L-alanine transaminase | 2-Oxoglutarate + L-Alanine <-> L-Glutamate + Pyruvate | cytosol | 2.6.1.2 | PA2828 | -
ASNN: L-asparaginase | L-Asparagine + H2O -> L-Aspartate + Ammonium | cytosol | 3.5.1.1, 3.5.1.38, 3.5.5.4 | ansA or ansB | -
ASNS1: asparagine synthase (glutamine-hydrolysing) | L-Aspartate + ATP + L-Glutamine + H2O -> AMP + L-Asparagine + L-Glutamate + H+ + Diphosphate | cytosol | 6.3.5.4 | phzH or PA3459 or PA2084 | -
ASPT: L-aspartase | L-Aspartate -> Fumarate + Ammonium | cytosol | 4.3.1.1 | aspA | -